Pathway figure: Genome-scale metabolic modeling and in silico analysis of opportunistic skin pathogen Cutibacterium acnes
Paper: Genome-scale metabolic modeling and in silico analysis of opportunistic skin pathogen Cutibacterium acnes . Su-Kyung Kim, et al. Front Cell Infect Microbiol. 2023;13:1099314. PMC10374032, F1
Text mining of the figure suggests these Homo sapiens genes: COA4, HACD1, GLUL, ME1, MAL, CS, CIT, RPE, MME, GLYAT, HMBS, DSC1, AHCY

Caption: C. acnes metabolic network of iCA843. C. acnes GEM includes central carbon metabolic pathways and amino acid biosynthesis pathways, in addition to characteristic pathways, such as the Wood-Werkman cycle, the SCFAs fermentation pathways, the porphyrin and vitamin B12 biosynthesis pathways, as well as skin condition related TAG lipase reaction and glycerol uptake pathway.
